MNXR104175: Chondroitin 4-sulfotransferase, Golgi apparatus

Reaction: Chondroitin sulfate E (GalNAc4,6diS-GlcA), precursor 5a (MNXM10959) + adenosine 3',5'-bisphosphate (MNXM1103458) = 3'-phosphoadenylyl sulfate (MNXM1104555) + Chondroitin sulfate E (GalNAc4,6diS-GlcA), precursor 4 (MNXM8415)
Not balanced or not checked.
Compounds:
- Chondroitin sulfate E (GalNAc4,6diS-GlcA), precursor 5a (MNXM10959; biggM:cs_e_pre5a)
- adenosine 3',5'-bisphosphate (MNXM1103458; chebi:58343), C10H11N5O10P2, charge -4, SMILES NC1=NC=NC2=C1N=CN2[C@@H]1O[C@H](COP(=O)([O-])[O-])[C@@H](OP(=O)([O-])[O-])[C@H]1O
- 3'-phosphoadenylyl sulfate (MNXM1104555; chebi:58339), C10H11N5O13P2S, charge -4, SMILES NC1=NC=NC2=C1N=CN2[C@@H]1O[C@H](COP(=O)([O-])OS(=O)(=O)[O-])[C@@H](OP(=O)([O-])[O-])[C@H]1O
- Chondroitin sulfate E (GalNAc4,6diS-GlcA), precursor 4 (MNXM8415; biggM:cs_e_pre4)

The same reaction in each source database:
- BiGG S4T3g (Chondroitin 4-sulfotransferase, Golgi apparatus): H+ + Chondroitin sulfate E (GalNAc4,6diS-GlcA), precursor 5a + Adenosine 3',5'-bisphosphate = Chondroitin sulfate E (GalNAc4,6diS-GlcA), precursor 4 + 3'-Phosphoadenylyl sulfate
